Regulon: RocR regulon
Organism: Geobacillus kaustophilus HTA426
Source: RegPrecise 3
Regulator type: Transcription factor
Regulation mode: activator
Size: 5 genes in 2 operons
Method: comparative genomics reconstruction; positions are relative to the first gene's start codon
Biological process: Arginine degradation; Ornithine degradation
Effector: Ornithine; L-citrulline
Regulator family: Fis
Regulator locus tag: GK0185
Regulog: RocR - Bacillales

Regulated operons:
Operon rocC-rocA-rocD-rocG
  Sites: TGAAAAAA-(1)-TTTTTGCT at -168 (score 7.7); TGAAAAAT-(1)-ATTTTGCA at -93 (score 8.1); CGAAAAAT-(1)-TTTTTGCC at -37 (score 7.7)
  rocC (GK0186): Arginine/ornithine permease
  rocA (GK0187): Delta-1-pyrroline-5-carboxylate dehydrogenase (EC 1.5.1.12)
  rocD (GK0188): Ornithine aminotransferase (EC 2.6.1.13)
  rocG (GK0189): NAD-specific glutamate dehydrogenase (EC 1.4.1.2)
Operon rocR
  Sites: TGCAAAAT-(1)-ATTTTTCA at -159 (score 8.1); AGCAAAAA-(1)-TTTTTTCA at -84 (score 7.7)
  rocR (GK0185): Transcriptional activator of arginine utilization, Fis family
